Focal Dystonia
Organism: Homo sapiens
Source: DisGeNet, disease

Members (7):
ALDH5A1, GLRA1, GNAL, KMT2B, PRKRA, THAP1, TOR1A